Regulator: KIF1C
Type: protein
Organism: Homo sapiens
Identifier: O43896
Protein name: Kinesin-like protein KIF1C

Targets:
- KIF1C up-regulates Plus-end directed sliding movement (phenotype) (indirect). PMID 19773780
- KIF1C up-regulates the quantity of RAB6A by relocalization. PMID 20360680
- KIF1C up-regulates the quantity of RAB6B by relocalization. PMID 20360680
- KIF1C up-regulates the quantity of RAB6C by relocalization. PMID 20360680